MNXR195156: catechol oxidase

Reaction: hydroquinone + O2 = Acceptor + 2 H2O
Not balanced or not checked.
Compounds:
- hydroquinone (MNXM376; chebi:17594), C6H6O2, charge 0, SMILES OC1=CC=C(O)C=C1
- O2 (MNXM735438; chebi:15379), O2, charge 0, SMILES O=O
- Acceptor (MNXM8975; keggC:C00028)
- H2O (WATER; mnx:WATER), H2O, charge 0, SMILES [H]O[H]
EC numbers: 1.10.3.1 (catechol oxidase); 1.10.3.2 (laccase)

The same reaction in each source database:
- SABIO-RK 15770: O2 + Hydroquinone = 2 H2O + Oxidized donor
